DYRK1B (dual specificity tyrosine phosphorylation regulated kinase 1B)
Homo sapiens, CollecTRI2

Regulator class: transcription cofactor
Content: signed links from curated resources and from text mining of abstracts (ExTRI2); counts in brackets are statements of an increase or a decrease

Activated targets (15):
- EIF4EBP1 (eukaryotic translation initiation factor 4E binding protein 1): ExTRI2; PMID 34752933
- MYOG (myogenin): ExTRI2 (5 up, 0 down); PMID 23349862, 15546868, 12902328
- GLI1 (GLI family zinc finger 1): ExTRI2 (3 up, 1 down); PMID 26784250, 27903983
- PCNA (proliferating cell nuclear antigen): ExTRI2; PMID 15010468
- CRTC2 (CREB regulated transcription coactivator 2): ExTRI2 (2 up, 0 down); PMID 34855620
- MAPK14 (mitogen-activated protein kinase 14): ExTRI2; PMID 11980910
- G6PC1 (glucose-6-phosphatase catalytic subunit 1): ExTRI2 (2 up, 0 down); PMID 24827035, 12507516, 12633499
- MEF2A (myocyte enhancer factor 2A): ExTRI2; PMID 15546868
- SOD2 (superoxide dismutase 2): ExTRI2; PMID 19351855
- STAT3 (signal transducer and activator of transcription 3): ExTRI2 (2 up, 0 down); PMID 29751999, 19633423
- MTOR (mechanistic target of rapamycin kinase): ExTRI2; PMID 27903983
- SOD3 (superoxide dismutase 3): ExTRI2; PMID 19351855
- HNF1A (HNF1 homeobox A): ExTRI2 (7 up, 0 down); PMID 11980910, 12384504, 23978712
- COL1A1 (collagen type I alpha 1 chain): ExTRI2 (2 up, 0 down); PMID 35219102
- DCTN6 (dynactin subunit 6): ExTRI2 (2 up, 0 down); PMID 18818203, 23528858

Repressed targets (16):
- AKT1 (AKT serine/threonine kinase 1): ExTRI2 (2 up, 1 down); PMID 27903983, 16618736
- BAK1 (BCL2 antagonist/killer 1): ExTRI2; PMID 19633423
- BCL2 (BCL2 apoptosis regulator): ExTRI2; PMID 19633423
- BCL2L11 (BCL2 like 11): ExTRI2; PMID 22159921
- CASP3 (caspase 3): ExTRI2; PMID 15851482
- CCND1 (cyclin D1): ExTRI2 (4 up, 6 down); PMID 29751999, 36126948, 21113238, 24312406, 26586345, 17046823, 20857490, 24134204 and 1 more
- CDKN1A (cyclin dependent kinase inhibitor 1A): ExTRI2 (1 up, 1 down); PMID 15851482, 24134204, 12455049
- CDKN1B (cyclin dependent kinase inhibitor 1B): ExTRI2 (6 up, 3 down); PMID 36126948, 15010468, 12455049, 24134204, 23311607
- CEBPA (CCAAT enhancer binding protein alpha): ExTRI2 (0 up, 2 down); PMID 25341664
- CEBPB (CCAAT enhancer binding protein beta): ExTRI2; PMID 20052801, 36318489
- ETS1 (ETS proto-oncogene 1, transcription factor): ExTRI2 (0 up, 2 down); PMID 25341664
- MEF2C (myocyte enhancer factor 2C): ExTRI2; PMID 15546868
- MYB (MYB proto-oncogene, transcription factor): ExTRI2; PMID 25341664
- NKX3-1 (NK3 homeobox 1): ExTRI2 (1 up, 1 down); PMID 25777618, 32943441
- PPARGC1A (PPARG coactivator 1 alpha): ExTRI2; PMID 35235343
- TRADD (TNFRSF1A associated via death domain): ExTRI2; PMID 22159921

Targets with no sign in the literature, given a positive sign by the database's default rules (5):
- EDA (ectodysplasin A): ExTRI2; PMID 25648438
- IPO5 (importin 5): ExTRI2; PMID 25648438
- PPARG (peroxisome proliferator activated receptor gamma): ExTRI2; PMID 36318489
- CTSD (cathepsin D): ExTRI2; PMID 33568509
- MTRNR2L6 (MT-RNR2 like 6 (pseudogene)): ExTRI2; PMID 25648438
